Glycolysis

Organism: Neospora caninum Liverpool
Source: Library of Apicomplexan Metabolic Pathways (LAMP)

Enzymes:
- Aldehyde reductase; EC Number: 1.1.1.21; Gene id: NCLIV_002950
- Lactate dehydrogenase (LDH1); EC Number: 1.1.1.27; Gene id: NCLIV_032330
- Lactate dehydrogenase (LDH2); EC Number: 1.1.1.27; Gene id: NCLIV_042910
- Glycerol-3-phosphate dehydrogenase; EC Number: 1.1.1.8; Gene id: NCLIV_001180
- Glycerol-3-phosphate dehydrogenase; EC Number: 1.1.1.8; Gene id: NCLIV_043550
- Glycerol-3-phosphate dehydrogenase; EC Number: 1.1.5.3; Gene id: NCLIV_024220
- Glyceraldehyde 3-P dehydrogenase; EC Number: 1.2.1.12; Gene id: NCLIV_037190
- Glyceraldehyde 3-P dehydrogenase; EC Number: 1.2.1.12; Gene id: NCLIV_041940
- Hexokinase; EC Number: 2.7.1.1; Gene id: NCLIV_039820
- Phosphofructokinase; EC Number: 2.7.1.90; Gene id: NCLIV_017040
- Phosphofructokinase; EC Number: 2.7.1.90; Gene id: NCLIV_023360
- Phosphofructokinase; EC Number: 2.7.1.90; Gene id: NCLIV_046050
- Pyruvate kinase; EC Number: 2.7.1.40; Gene id: NCLIV_015200
- Phosphoglycerate kinase; EC Number: 2.7.2.3; Gene id: NCLIV_005420
- Phosphoglycerate kinase; EC Number: 2.7.2.3; Gene id: NCLIV_011270
- Fructose bisphosphatase; EC Number: 3.1.3.11; Gene id: NCLIV_020310
- Fructose bisphosphatase; EC Number: 3.1.3.11; Gene id: NCLIV_065240
- Acylphosphatase; EC Number: 3.6.1.7; Gene id: NCLIV_0275 (Gene model incorrect)
- Aldolase; EC Number: 4.1.2.13; Gene id: NCLIV_050370
- Aldolase; EC Number: 4.1.2.13; Gene id: NCLIV_050380
- Enolase (ENO1); EC Number: 4.2.1.11; Gene id: NCLIV_037490
- Enolase (ENO2); EC Number: 4.2.1.11; Gene id: NCLIV_037500
- Triose phosphate isomerase; EC Number: 5.3.1.1; Gene id: NCLIV_046900
- Phosphoglucose isomerase; EC Number: 5.3.1.9; Gene id: NCLIV_028830
- Phosphoglycerate mutase; EC Number: 5.4.2.1; Gene id: NCLIV_005940
- Phosphoglycerate mutase; EC Number: 5.4.2.1; Gene id: NCLIV_006170
- Phosphoglycerate mutase; EC Number: 5.4.2.1; Gene id: NCLIV_011300
- Phosphoglycerate mutase; EC Number: 5.4.2.1; Gene id: NCLIV_034520
- Phosphoglucomutase; EC Number: 5.4.2.2; Gene id: NCLIV_010960
- Phosphoglucomutase; EC Number: 5.4.2.2; Gene id: NCLIV_014450
- Monocarboxylate transporter; EC Number: none; Gene id: NCLIV_006330
- Facilitative glucose transporter (Hexose transporter); EC Number: none; Gene id: NCLIV_051560

Glycolysis (glycose+lysis= breaking of glucose) is a sequence of 10 definite reactions which leads to breaking of glucose into pyruvate. This is the first of four steps of aerobic respiration. This cytosolic metabolic pathway produces a net gain of 2 ATPs. This step is also common to anaerobic respiration as it does not require O2. In anaerobic respiration, pyruvate will then be converted to lactate (e.g. skeletal musles) or ethanol and carbon dioxide (e.g. yeast) to re-oxidise electron carrier NADH to provide NAD+ for glycolysis.
The cyst forming Coccidians Toxoplasma gondii and Neospora caninum possess all the ten enzymes of glycolysis in the genome. They also possess 2 lactate dehydrogenase isoforms (converts pyruvate to lactate). There are a number of experimental studies carried out with T. gondii lactate dehydrogenases which has enabled better understanding of their localisation, structure and function (T. gondii glycolysis pathway). The absence of two subunits of ATP synthase and the presence of lactate dehydrogenase in P. falciparum suggests that it relies mainly on glycolysis for ATP generation. It has also been demonstrated in intra-erythrocytic stage of P. falciparum that all the glucose consumed are converted to fermentation products [1]. Although electron transport chain is functional and essential for ATP production at least in T. gondii tachyzoite [2], it is not exactly known of the role of different metabolic pathways in ATP generation in T. gondii and N. caninum. The glycolysis and anaerobic fermentation may also be the main source of ATP in other life cycle stages.
The enzymes NAD-dependent glycerol-3-phosphate dehydrogenase and FAD-dependent glycerol-3-phophate dehydrogenase which catalyse bidirectional conversion of glycerol-3-phosphate to glycerone phosphate were added to glycolysis pathway in MPMP. This is because the reaction catalysed by these enzymes will lead to increased glycolytic intermediate glycerone phosphate, which will increase pyruvate and ATP production via the actions of triose phosphate isomerise and enzymes downstream of it. The above mentioned enzymes and other enzymes added in MPMP glycolysis pathway such as aldehyde reductase and phosphoglucomutase are also present in N. caninum genome as in T. gondii and added to the pathway here. The acylphosphate enzyme present in P. falciparum and T. gondii is missing in N. caninum gene models. In addition, gluconeogenesis enzyme, fructose bisphosphatase (absent in P. falciparum) is present in T. gondii and N. caninum and added to the glycolysis pathway. The enzyme glycerol kinase, present in P. falciparum glycolysis pathway is absent in Toxoplasma and Neospora genomes. There are 4 copies of phosphofructokinase in T. gondii, whereas only three copies are present in N. caninum genome. There is also difference in the copy number of monocarboxylate transporter with Toxoplasma and Neospora possessing two and one copies respectively.

Sources and fates of metabolites:
- substrate alpha-D-Glucose, from Host, Starch and galactose metabolism
- product alpha-D-Glucose-6P, used in Pentose phosphate cycle, Starch and galactose metabolism
- substrate alpha-D-Glucose-1P, from Starch and galactose metabolism, Pyrimidine metabolism
- substrate beta-D-Fructose-6P, from Pentose phosphate cycle
- product beta-D-Fructose-6P, used in Pentose phosphate cycle, Aminosugars metabolism, Starch and galactose metabolism
- substrate Glyceraldehyde-3P, from Pentose phosphate cycle
- product Glyceraldehyde-3P, used in Pentose phosphate cycle, Pyridoxal phosphate (vitamin B6) metabolism
- substrate Phosphoenolpyruvate, from Pyruvate metabolism, Shikimate metabolism
- substrate Pyruvate, from Pyruvate metabolism, Alanine metabolism
- substrate sn-glycerol-3P, from Phosphatidylethanolamine and phosphatidylserine metabolism
- substrate Glycerone-P, from Fatty acid synthesis in the apicoplast
- substrate Lactate, from Host
